7-ketocholesterol
organism not stated, Comparative Toxicogenomics Database, MeSH C003001

7-ketocholesterol results in decreased phosphorylation of protein:
- BAD (PMID 15955068)

7-ketocholesterol results in decreased activity of protein:
- CYP7A1 (PMID 11013305)

Interactions in context:
- 7-ketocholesterol binds to and results in decreased activity of AHR protein (PMID 15458977)
- KNG1 protein modified form affects the susceptibility to 7-ketocholesterol (PMID 23454145)

Effects on cell and tissue processes:
- [2,2'-azobis(2-amidinopropane) results in increased lipoprotein oxidation] which results in increased abundance of 7-ketocholesterol (PMID 9568736)
- [Copper Sulfate results in increased lipoprotein oxidation] which results in increased abundance of 7-ketocholesterol (PMID 9568736)
- glabridin inhibits the reaction [[2,2'-azobis(2-amidinopropane) results in increased lipoprotein oxidation] which results in increased abundance of 7-ketocholesterol] (PMID 9568736)
- glabridin inhibits the reaction [[Copper Sulfate results in increased lipoprotein oxidation] which results in increased abundance of 7-ketocholesterol] (PMID 9568736)
- 7-ketocholesterol results in increased membrane lipid catabolic process (PMID 10754270)
